PPARα activation leading to impaired fertility in adult male rodents
Adverse outcome pathway 51, AOP-Wiki. Short name: PPAR and reproductive toxicity
OECD status: Under Development

Events in order:
1. Molecular initiating event: Activation, PPARα [molecular level]
2. Key event: Increase, Luteinizing hormone (LH) [cellular level]
3. Key event: Increase proliferation, Leydig cell [cellular level]
4. Key event: Reduction, Cholesterol transport in mitochondria [cellular level]
5. Key event: Hyperplasia, Leydig cell [cellular level]
6. Key event: Reduction, Testosterone synthesis in Leydig cells [cellular level]
7. Key event: Decrease, circulating testosterone levels [tissue level]
8. Adverse outcome: decreased, Fertility [individual level]

Causal links:
- Increase proliferation, Leydig cell -> Hyperplasia, Leydig cell (adjacent, evidence moderate)
- Reduction, Cholesterol transport in mitochondria -> Reduction, Testosterone synthesis in Leydig cells (adjacent, evidence moderate)
- Reduction, Testosterone synthesis in Leydig cells -> Decrease, circulating testosterone levels (adjacent, evidence high)
- Increase, Luteinizing hormone (LH) -> Increase proliferation, Leydig cell (non-adjacent, evidence moderate)
- Hyperplasia, Leydig cell -> decreased, Fertility (non-adjacent, evidence moderate)
- Decrease, circulating testosterone levels -> Increase, Luteinizing hormone (LH) (non-adjacent, evidence moderate)

Taxa (evidence): rat (high)
Life stages: Adult, reproductively mature (moderate), Juvenile (moderate)
Sex: Male (high)

Evidence for chemical initiation (Activation, PPARα):
Fibrates are ligands of PPARα (Staels et al. 1998).
Phthalates
MHEP (CAS 4376-20-9) directly binds in vitro to PPARα (Lapinskas et al. 2005) and activates this receptor in transactivation assays PPARα (Lapinskas et al. 2005), (Maloney and Waxman 1999), (Hurst and Waxman 2003), (Bility et al. 2004), (Lampen, Zimnik, and Nau 2003), (Venkata et al. 2006) ]. DEHP (CAS 117-81-7) has not been found to bind and activate PPARα (Lapinskas et al. 2005), (Maloney and Waxman 1999). However, the recent studies shown activation of PPARα (ToxCastTM Data).
Notably, PPARα are responsive to DEHP in vitro as they are translocated to the nucleus (in primary Sertoli cells) (Dufour et al. 2003), (Bhattacharya et al. 2005). Expression of PPARα [mRNA and protein] has been reported to be also modulated by phthtalates: (to be up-regulated in vivo upon DEHP treatment (Xu et al. 2010) and down-regulated by Diisobutyl phthalate (DiBP) (Boberg et al. 2008)).
Perfluorooctanoic Acid (PFOA) is known to activate PPARα (Vanden Heuvel et al. 2006).
Organotin
Tributyltin (TBT) activates all three heterodimers of PPAR with RXR, primarily through its interaction with RXR (le Maire et al. 2009)

Regulatory relevance (decreased, Fertility):
Under REACH, information on reproductive toxicity is required for chemicals with an annual production/importation volume of 10 metric tonnes or more. Standard information requirements include a screening study on reproduction toxicity (OECD TG 421/422) at Annex VIII (10-100 t.p.a), a prenatal developmental toxicity study (OECD 414) on a first species at Annex IX (100-1000 t.p.a), and from March 2015 the OECD 443(Extended One-Generation Reproductive Toxicity Study) is reproductive toxicity requirement instead of the two generation reproductive toxicity study (OECD TG 416). If not conducted already at Annex IX, a prenatal developmental toxicity study on a second species at Annex X (≥ 1000 t.p.a.).
Under the Biocidal Products Regulation (BPR), information is also required on reproductive toxicity for active substances as part of core data set and additional data set (EU 2012, ECHA 2013). As a core data set, prenatal developmental toxicity study (EU TM B.31) in rabbits as a first species and a two-generation reproduction toxicity study (EU TM B.31) are required. OECD TG 443 (Extended One-Generation Reproductive Toxicity Study) shall be considered as an alternative approach to the multi-generation study.) According to the Classification, Labelling and Packaging (CLP) regulation (EC, 200; Annex I: 3.7.1.1): a) “reproductive toxicity” includes adverse effects on sexual function and fertility in adult males and females, as well as developmental toxicity in the offspring; b) “effects on fertility” includes adverse effects on sexual function and fertility; and c) “developmental toxicity” includes adverse effects on development of the offspring.